A drug group

[Class]
  Neuropsychiatric agent
  DG01837  Barbiturate sedative-hypnotics

This drug group is Butabarbital.
KEGG drug group DG01308

[Members]
  D03180  Butabarbital (USP); Secbutabarbital (BAN)
  D00699  Butabarbital sodium (USP); Secbutabarbital sodium (INN)
